saponin biosynthesis II (MetaCyc pathway; reactions matched in BKMS-react)

1. UDP-alpha-D-glucuronate + oleanolate = oleanolate 3 beta-D-glucuronoside + UDP + H+
   enzyme: glucuronosyltransferase (EC 2.4.1.17) [Homo sapiens UGT1A10, UGT1A1, UGT1A3, UGT1A4, UGT1A5, UGT1A6, UGT1A7, UGT1A8, UGT1A9, UGT2A1, UGT2A2, UGT2A3; Mus musculus Ugt1a1, Ugt1a2, Ugt1a6, Ugt1a7, Ugt1a9, Ugt2a1, Ugt2a2, Ugt2a3, Ugt2b17; Arabidopsis thaliana IPUT1]
   note: natural substrates
   ids: MetaCyc RXN-9000
2. UDP-alpha-D-galactose + oleanolate 3 beta-D-glucuronoside = H+ + UDP + oleanolate 3-beta-D-glucuronoside-(3,1)-galactoside
   enzyme:  (EC 2.4.1)
   note: natural substrates
   ids: MetaCyc RXN-9001
3. UDP-alpha-D-galactose + oleanolate 3-beta-D-glucuronoside-28-glucoside = H+ + oleanolate 3-beta-D-glucuronoside-(3,1)-galactoside-28-glucoside + UDP
   enzyme:  (EC 2.4.1)
   note: natural substrates
   ids: MetaCyc RXN-9004
4. UDP-alpha-D-glucose + oleanolate 3 beta-D-glucuronoside = oleanolate 3-beta-D-glucuronoside-28-glucoside + UDP
   enzyme:  (EC 2.4.1)
   note: natural substrates
   ids: MetaCyc RXN-9002
5. UDP-alpha-D-glucose + oleanolate 3-beta-D-glucuronoside-(3,1)-galactoside = oleanolate 3-beta-D-glucuronoside-(3,1)-galactoside-28-glucoside + UDP
   enzyme:  (EC 2.4.1)
   note: natural substrates
   ids: MetaCyc RXN-9005
6. UDP-alpha-D-glucose + oleanolate-3-beta-D-glucuronoside-(3,1)-galactoside-(4,1)-glucoside = oleanolate-3-beta-D-glucuronoside-(3,1)-galactoside-(4,1)-glucoside-28-glucoside + UDP
   enzyme:  (EC 2.4.1)
   note: natural substrates
   ids: MetaCyc RXN-9006
7. UDP-alpha-D-glucose + oleanolate 3-beta-D-glucuronoside-(3,1)-galactoside-28-glucoside = H+ + oleanolate-3-beta-D-glucuronoside-(3,1)-galactoside-(4,1)-glucoside-28-glucoside + UDP
   enzyme:  (EC 2.4.1)
   note: natural substrates
   ids: MetaCyc RXN-9007
8. UDP-alpha-D-glucose + oleanolate 3-beta-D-glucuronoside-(3,1)-galactoside = H+ + oleanolate-3-beta-D-glucuronoside-(3,1)-galactoside-(4,1)-glucoside + UDP
   enzyme:  (EC 2.4.1)
   note: natural substrates
   ids: MetaCyc RXN-9008
Gene names in square brackets are Swiss-Prot proteins with that EC number.